Organism: Saccharomyces cerevisiae S288C

Components:
- ISY1 (Pre-mRNA-splicing factor ISY1, UniProt P21374)
- PRP19 (Pre-mRNA-processing factor 19, UniProt P32523)
- NTC20 (Pre-mRNA-splicing factor NTC20, UniProt P38302)
- SYF2 (Pre-mRNA-splicing factor SYF2, UniProt P53277)
- CEF1 (Pre-mRNA-splicing factor CEF1, UniProt Q03654)
- SYF1 (Pre-mRNA-splicing factor SYF1, UniProt Q04048)
- SNT309 (Pre-mRNA-splicing factor SNT309, UniProt Q06091)
- CLF1 (Pre-mRNA-splicing factor CLF1, UniProt Q12309)

Evidence: physical interaction evidence used in manual assertion (ECO:0000353); intact:EBI-2924708
References: PMID 38627018, PMID 16357217

Complex: NineTeen complex
Complex Portal accession: CPX-1885
Also called: PRP19-associated complex; Nineteen complex; NTC

Required for spliceosome activation, associates with the spliceosome after the release of U1 and U4 to stabilize the association of U5 and U6 with the spliceosome. The NTC plays an important role in promoting or stabilizing high-specificity interactions between U6 and the 5' splice site and between U5 and the exon sequence at the splice junctions after U1 and U4 have dissociated

Gene Ontology: Prp19 complex (GO:0000974); mRNA splicing, via spliceosome (GO:0000398)